Reaction: Leukotriene A5 (MNXM163421) + H2O (WATER) = 5,12-dihydroxy-6E-LTB5 (MNXM166518)
Mass and charge balanced.

The same reaction in each source database:
- BiGG: 5,12-dihydroxy-6E-LTB5 = H2O H2O + Leukotriene A5
- VMH: Water + leukotriene A5 => 5,12-dihydroxy-6E-LTB5

Names: RE3492

Source identifiers: BiGG RE3492C, VMH RE3492C
MetaNetX MNXR103926
